cylindrospermopsin
Homo sapiens, Comparative Toxicogenomics Database, MeSH C089595

Cylindrospermopsin results in increased expression of mRNA:
- ABTB2, ADGRA3, ADPRS, AEN, AIMP2, ALKBH1, ALKBH8, ANGPT1, ANKRD1, ARHGAP28, ARL14, ATF3, ATF4, ATP1A1-AS1, ATXN7L2, BATF, BCDIN3D, BNIP1, BOP1, BTG1, C11orf96, C19orf48P, TSLIG2, CABP5, CAPN8, CARD6, CAV1, CBLL1, CCAT1, CCDC137, CCDC43, CCDC86, CCK, CCN1, CDC42EP3, CHAC2, COA7, COPS5, COQ10B, COQ9, COX10, CPLX1, CPSF2, CRBN, CRY1, CSGALNACT1, CWC27, CXCR4, CYLD, CYTH3, CYTOR, DCAF17, DCAF8, DDX20, DDX28, DDX47, DENND4A, DHRS2, DLX2, DNAJA3, DNAJC11, DOCK5, DOK7, DPH2, DUSP1, DUSP12, DUSP14, DUSP16, DUSP4, DUSP5, EDN1, EEF1E1, EEF2KMT, EGR1, EGR4, EHBP1, EHMT2, ELAC1, ELL, EMC6, EMG1, EPS15L1, ERRFI1, SACK1F, FAM86B1, FAM86C1P, FAM86C2P, FAM86EP, FARSB, FBXL20, FBXO28, FDX2, FEM1A, FHL2, FIZ1, FOSL1, FOXA2, FRMD5, FTSJ1, GCC1, GCNT3, GEMIN2, GPATCH4, GPRC5A, GPX2, GRWD1, H4C15, H4C6, H4C8, HEATR3, HEMK2, HSF1, IER2, IFRD1, IKZF5, IL1R2, ISCA1, KAT5, KAT8, KLF6, KLHL18, KRT18, KRT18P12, KRT18P16, KRT18P21, KRT18P23, KRT18P29, KRT18P32, KRT18P42, KRT18P45, KRT18P58, KRT18P6, KRT18P68, KRT4, KRTAP3-1, L3MBTL2, LCA5, LGALS7B, LHFPL6, LIN52, LINC00589, LINC01128, MACC1, MAD2L1BP, MAFF, MAIP1, MAP3K14, MCU, MDM4, MEAF6 (PMID 24921660)
- MED1, MED13, MED6, METAP1D, METTL1, METTL22, METTL2A, METTL2B, MIR22HG, MITF, MIX23, MKLN1, MMACHC, MOSPD1, MRM1, MRM2, MRM3, MRPL1, MRPL22, MRPL39, MRPL42, MRPL47, MRPL50, MRPL58, MRPL9, MRPS10, MRPS18A, MRPS18C, MRPS22, MRPS30, MSI2, MYNN, NACC2, NDUFAF4, NEDD9, NEURL3, NFKB2, NFKBIB, NGDN, NMT1, NOB1, NOC3L, NOL9, NOPCHAP1, NOSTRIN, NR1D1, NR4A1, NR4A3, NRAV, NSFL1C, NSRP1, NUDT16L1, NUP50, OXR1, PABIR1, PAK1IP1, PDCD2L, PDLIM3, PEX14, PFDN1, PGS1, PHAX, PHC3, PHLDA1, PHLDA2, PIGC, PLEKHG1, PLK2, PLK3, PMS2, PNO1, POLR1C, POLR1F, POLR2D, POLR2L, POLR3E, PPFIBP1, PPP1R8, PRDM11, PRELID3A, PRICKLE1, PRKAA1, PRKRIP1, PRMT5, PRPF38A, PRPF38AP1, PRR3, PRSS23, PTPN14, PUS1, PYCR3, QRSL1, QRSL1P1, RAB3GAP1, RAB9A, RAB9BP1, RABL3, RASAL2, RASGRP3, RBM18, RBM19, RBM33, RBM48, RELA, RELB, RFFL, RGCC, RIMKLB, RLIM, RNASEH1, RNASEH1-DT, RND3, RNF114, RNF14, RNF25, RPF1, RPP40, RRP7BP, RRP9, RSF1, S100A2, SAMD4A, SCEL, SDHAF2, SERTAD1, SF3B3, SH2D3A, SIN3B, SKAP1, SLA, SLC20A1, SLC25A25, SLC25A26, SLC35G2, SLC7A6, SLC7A6OS, SNHG15, SOCS4, SRA1, SRFBP1, SRP68, SRRD, ST7L, STK17A, STX1A, SURF2, SUV39H2, SZRD1, TAB1, TAF2 (PMID 24921660)
- TANGO6, TBC1D22B, TBX3, TDO2, TENT5B, TFAP2C, TFE3, THUMPD2, TIMM22, TMEM11, TMEM163, TMEM223, TMEM242, TNFRSF12A, TNS4, TP53RK, TRAPPC2L, TRMO, TRMT44, TSEN15, TSR1, TSSC4, TWNK, TXLNG, TXNRD2, TYW2, TYW5, UBAP1, UBIAD1, UMPS, UPP1, USP4, VAC14, VCPKMT, VGLL1, VTA1, WDR43, WDR48, WDR74, WHAMM, XAB2, XPO6, YAE1, ZBTB17, ZBTB9, ZC3H18, ZC3HC1, ZCCHC10, ZCCHC4, ZFAND5, ZFP36, ZMYM5, ZNF329, ZNF414, ZNF438, ZNF461, ZNF593, ZNF777, ZNRD2, ZSWIM6 (PMID 24921660)
- ALDH1A2, BAK1, BCL2L1, CASP3, CASP8, CASP9, CAT, CCNE2, CDK7, CDKN2B, CES2, CHEK1, CYP1B1, DDIT3, DIABLO, E2F4, ERCC4, FAS, FOS, FOSB, FOXO3, GAB1, GADD45B, GCLC, GDF15, GSTM3, HUS1, JUN, JUNB, LIG4, MCL1, MSH3, NAT1, NFKB1, TGFB2, TIMP1, TNF, TNFAIP3, TNFRSF10A, TRADD, TXNRD1, UGT1A1, UGT1A6, XPC, XRCC2 (PMID 23726867)
- CDKN1A, CYP1A1, CYP1A2, GADD45A, MDM2 (PMID 21607682)
- DGAT1, DGAT2, SREBF1 (PMID 38735451)
- EXOSC2, MPHOSPH6 (PMID 30905859)
- GPX1 (PMID 32244372)

Cylindrospermopsin results in decreased expression of mRNA:
- ANXA6, AP1S2, AQP3, CA14, CACNA1E, CFI, CPE, DDX3X, DDX46, DPYSL3, EMB, FGA, GOLIM4, GPX8, HMGCS1, HSPA5, INSIG1, KCNMB4, KLB, MICB, MNS1, MSMO1, MTTP, PHTF1, ROR1, RPL21P131, SCD, SCML4, SEC24D, SERPINA5, SLC10A1, TPBG, TTN, UTS2, ZCCHC24 (PMID 24921660)
- APAF1, BCL2, BID, BRCA2, CASP7, CCNG1, CDKN2C, CES1, CYP2A13, CYP2A6, CYP2F1, CYP3A43, CYP3A7, GNMT, GSTA2, GSTM2, MRE11, PCNA, POLB, RAD1, RAD51, SULT1A1, TFDP1, TNFSF10, UHRF1 (PMID 23726867)
- ADH1A, ADH1B, CCNA2, CYP2C8, PKMYT1, TTK, UGT2B15, UGT2B17, UGT2B4 (PMID 30905859)
- AFP, FOXA2, GJA1, GJB1, HNF4A, TTR (PMID 30500929)
- ACACA, ACLY, FASN (PMID 38735451)
- CYP1A1, SOD1 (PMID 32244372)

Cylindrospermopsin results in increased expression of protein:
- ABCB1, GAPDH1, GPX3, HNRNPA2B1, HSP90AA1, HSPA1A, HSPD1, LDHA, PDIA5, SPTAN1, TUBB (PMID 27494769)
- EHMT2, KAT5, KAT8 (PMID 24921660)
- H2AX (PMID 30905859)
- PLIN2 (PMID 38735451)

Cylindrospermopsin results in decreased expression of protein:
- ACTA1, ACTB, HSPA8P1, HSPA9, KRT19, P4HB, PRKACB (PMID 27494769)

Cylindrospermopsin results in decreased activity of protein:
- CYP2B6, CYP2C9, CYP3A4 (PMID 30905859)
- CAT (PMID 25863213)

Cylindrospermopsin results in increased cleavage of protein:
- CASP3, PARP1 (PMID 30500929)

Cylindrospermopsin results in increased expression of protein mutant form:
- ACTB (PMID 27494769)

Cylindrospermopsin results in increased mutagenesis of protein:
- ACTB (PMID 27494769)

Cylindrospermopsin results in decreased secretion of protein:
- ALB (PMID 30500929)

Interactions in context:
- cylindrospermopsin results in increased expression of [ALDOA protein binds to fructose-1,6-diphosphate] (PMID 27494769)
- [bisphenol AF co-treated with cylindrospermopsin] results in decreased expression of CAT mRNA (PMID 32244372)
- [bisphenol S co-treated with cylindrospermopsin] results in decreased expression of CAT mRNA (PMID 32244372)
- [bisphenol A co-treated with cylindrospermopsin] results in increased expression of CDKN1A mRNA (PMID 32244372)
- [bisphenol AF co-treated with cylindrospermopsin] results in increased expression of CDKN1A mRNA (PMID 32244372)
- [bisphenol F co-treated with cylindrospermopsin] results in increased expression of CDKN1A mRNA (PMID 32244372)
- CGB3 protein results in increased susceptibility to cylindrospermopsin (PMID 22429990)
- [bisphenol A co-treated with cylindrospermopsin] results in decreased expression of CHEK1 mRNA (PMID 32244372)
- [bisphenol A co-treated with cylindrospermopsin] results in decreased expression of CYP1A1 mRNA (PMID 32244372)
- [bisphenol AF co-treated with cylindrospermopsin] results in decreased expression of CYP1A1 mRNA (PMID 32244372)
- [bisphenol F co-treated with cylindrospermopsin] results in decreased expression of CYP1A1 mRNA (PMID 32244372)
- [bisphenol S co-treated with cylindrospermopsin] results in decreased expression of CYP1A1 mRNA (PMID 32244372)
- [cylindrospermopsin co-treated with bisphenol AF] results in increased expression of CYP1A1 mRNA (PMID 32244372)
- [cylindrospermopsin co-treated with bisphenol A] results in increased expression of CYP1A1 mRNA (PMID 32244372)
- [cylindrospermopsin co-treated with bisphenol F] results in increased expression of CYP1A1 mRNA (PMID 32244372)
- [cylindrospermopsin co-treated with bisphenol S] results in increased expression of CYP1A1 mRNA (PMID 32244372)
- [bisphenol A co-treated with cylindrospermopsin] results in increased expression of GADD45A mRNA (PMID 32244372)
- [bisphenol AF co-treated with cylindrospermopsin] results in increased expression of GADD45A mRNA (PMID 32244372)
- [bisphenol F co-treated with cylindrospermopsin] results in increased expression of GADD45A mRNA (PMID 32244372)
- [bisphenol A co-treated with cylindrospermopsin] results in increased expression of GCLC mRNA (PMID 32244372)
- [bisphenol AF co-treated with cylindrospermopsin] results in increased expression of GCLC mRNA (PMID 32244372)
- [bisphenol F co-treated with cylindrospermopsin] results in increased expression of GCLC mRNA (PMID 32244372)
- [bisphenol S co-treated with cylindrospermopsin] results in increased expression of GCLC mRNA (PMID 32244372)
- [bisphenol A co-treated with cylindrospermopsin] results in increased expression of GPX1 mRNA (PMID 32244372)
- [bisphenol AF co-treated with cylindrospermopsin] results in increased expression of GPX1 mRNA (PMID 32244372)
- [bisphenol A co-treated with cylindrospermopsin] results in increased expression of GSR mRNA (PMID 32244372)
- [bisphenol F co-treated with cylindrospermopsin] results in increased expression of GSR mRNA (PMID 32244372)
- [bisphenol AF co-treated with cylindrospermopsin] results in increased expression of H2AX protein (PMID 32244372)
- [bisphenol F co-treated with cylindrospermopsin] results in increased expression of H2AX protein (PMID 32244372)
- [bisphenol S co-treated with cylindrospermopsin] results in increased expression of H2AX protein (PMID 32244372)
- [bisphenol AF co-treated with cylindrospermopsin] results in increased expression of MDM2 mRNA (PMID 32244372)
- [bisphenol F co-treated with cylindrospermopsin] results in decreased expression of SOD1 mRNA (PMID 32244372)

Effects on cell and tissue processes:
- cylindrospermopsin affects actin filament bundle organization, in Hep G2 Cells (PMID 27494769)
- [bisphenol A co-treated with cylindrospermopsin] results in decreased cellular metabolic process, in Hep G2 Cells (PMID 32244372)
- [bisphenol AF co-treated with cylindrospermopsin] results in decreased cellular metabolic process, in Hep G2 Cells (PMID 32244372)
- [bisphenol F co-treated with cylindrospermopsin] results in decreased cellular metabolic process, in Hep G2 Cells (PMID 32244372)
- [bisphenol S co-treated with cylindrospermopsin] results in decreased cellular metabolic process, in Hep G2 Cells (PMID 32244372)
- cylindrospermopsin results in decreased cellular metabolic process, in Hep G2 Cells (PMID 32244372)
- [bisphenol AF co-treated with cylindrospermopsin] results in increased cellular response to DNA damage stimulus, in Hep G2 Cells (PMID 32244372)
- [[bisphenol AF co-treated with cylindrospermopsin] results in increased cellular response to DNA damage stimulus] which results in increased expression of H2AX protein, in Hep G2 Cells (PMID 32244372)
- [bisphenol F co-treated with cylindrospermopsin] results in increased cellular response to DNA damage stimulus, in Hep G2 Cells (PMID 32244372)
- [[bisphenol F co-treated with cylindrospermopsin] results in increased cellular response to DNA damage stimulus] which results in increased expression of H2AX protein, in Hep G2 Cells (PMID 32244372)
- [bisphenol S co-treated with cylindrospermopsin] results in increased cellular response to DNA damage stimulus, in Hep G2 Cells (PMID 32244372)
- [[bisphenol S co-treated with cylindrospermopsin] results in increased cellular response to DNA damage stimulus] which results in increased expression of H2AX protein, in Hep G2 Cells (PMID 32244372)
- cylindrospermopsin results in increased cellular response to DNA damage stimulus, in Hep G2 Cells (PMID 32244372)
- [cylindrospermopsin results in increased cellular response to DNA damage stimulus] which results in increased expression of H2AX protein, in Hep G2 Cells (PMID 32244372)
- cylindrospermopsin results in decreased G0 to G1 transition, in Bronchi, Epithelial Cells, Cell Line, Transformed (PMID 30905859)
- [cylindrospermopsin results in increased negative regulation of mitotic cell cycle] which results in decreased G0 to G1 transition, in Bronchi, Epithelial Cells, Cell Line, Transformed (PMID 30905859)
- cylindrospermopsin results in increased G2/M transition of mitotic cell cycle, in Bronchi, Epithelial Cells, Cell Line, Transformed (PMID 30905859)
- [cylindrospermopsin results in increased negative regulation of mitotic cell cycle] which results in increased G2/M transition of mitotic cell cycle, in Bronchi, Epithelial Cells, Cell Line, Transformed (PMID 30905859)
- cylindrospermopsin affects glucose metabolic process, in Hep G2 Cells (PMID 27494769)
- cylindrospermopsin affects glutathione biosynthetic process, in Bronchi, Epithelial Cells, Cell Line, Transformed (PMID 30905859)
- cylindrospermopsin results in increased histone H2A-K5 acetylation, in Caco-2 Cells (PMID 24921660)
- cylindrospermopsin results in increased histone H3-K4 dimethylation, in Caco-2 Cells (PMID 24921660)
- cylindrospermopsin affects lipid biosynthetic process, in Hep G2 Cells, Spheroids, Cellular (PMID 38735451)
- [cylindrospermopsin affects lipid biosynthetic process] which affects the abundance of dihexosylceramide, in Hep G2 Cells, Spheroids, Cellular (PMID 38735451)
- [cylindrospermopsin affects lipid biosynthetic process] which affects the abundance of Phosphatidylserines, in Hep G2 Cells, Spheroids, Cellular (PMID 38735451)
- [cylindrospermopsin affects lipid biosynthetic process] which results in increased abundance of Lipids, in Hep G2 Cells, Spheroids, Cellular (PMID 38735451)
- cylindrospermopsin results in increased lipid droplet formation, in Embryonic Stem Cells, Hepatocytes, Cell Line (PMID 30500929)
- cylindrospermopsin results in increased lipid droplet formation, in Hep G2 Cells, Spheroids, Cellular (PMID 38735451)
- cylindrospermopsin results in increased lipid oxidation, in Lymphocytes (PMID 25863213)
- cylindrospermopsin affects liver regeneration, in Embryonic Stem Cells, Hepatocytes, Cell Line (PMID 30500929)
- [cylindrospermopsin results in increased negative regulation of mitotic cell cycle] which results in increased mitotic S phase, in Bronchi, Epithelial Cells, Cell Line, Transformed (PMID 30905859)
- cylindrospermopsin results in increased negative regulation of mitotic cell cycle, in Bronchi, Epithelial Cells, Cell Line, Transformed (PMID 30905859)
- cylindrospermopsin affects phospholipid homeostasis, in Hep G2 Cells, Spheroids, Cellular (PMID 38735451)
- [cylindrospermopsin affects phospholipid homeostasis] which results in decreased abundance of Phospholipids, in Hep G2 Cells, Spheroids, Cellular (PMID 38735451)
- cylindrospermopsin results in increased positive regulation of glutathione peroxidase activity, in Lymphocytes (PMID 25863213)
- cylindrospermopsin results in increased positive regulation of hydrogen peroxide biosynthetic process, in Lymphocytes (PMID 25863213)
- cylindrospermopsin results in increased positive regulation of necrotic cell death, in Embryonic Stem Cells, Hepatocytes, Cell Line (PMID 30500929)
- cylindrospermopsin results in increased positive regulation of reactive oxygen species biosynthetic process, in Hep G2 Cells (PMID 27494769)
- cylindrospermopsin results in decreased positive regulation of superoxide dismutase activity, in Lymphocytes (PMID 25863213)
- cylindrospermopsin affects regulation of cytoskeleton organization, in Hep G2 Cells (PMID 27494769)
- cylindrospermopsin affects regulation of hepatocyte differentiation, in Embryonic Stem Cells, Hepatocytes, Cell Line (PMID 30500929)
